# FLT1+KDR
Organism: Homo sapiens
Identifier: complex of P17948_P35968

Regulation collected from pathway and interaction resources:
VEGFA (Vascular endothelial growth factor A, long form) acts on FLT1+KDR [CellChatDB, CellPhoneDB, ICELLNET; PMID 16633338, 11181169, 22828632, 8806634]
PGF (Placenta growth factor) acts on FLT1+KDR [CellPhoneDB, ICELLNET; PMID 22828632, 8806634]
VEGFB (Vascular endothelial growth factor B) acts on FLT1+KDR [CellPhoneDB, ICELLNET; PMID 22828632, 8806634]
Signalling regulators without a cited paper, each activates FLT1+KDR: NRP1, NRP2 [CellChatDB-cofactors]

Intercellular roles and location: adhesion, cell adhesion, cell surface, ecm, extracellular, ligand, plasma membrane, plasma membrane transmembrane, receptor, secreted, transmembrane